Kinetic measurements of one enzymatic reaction
Euglena gracilis: Sulfotransferases (EC 2.8.2).
  forward direction; pH 9, 25 °C; concentration(Adenylylsulfate) 0 to 2e-06 M, concentration(Mg2+) 0.03 M, concentration(1,4-Dithiothreitol) 0.03 M, Km(Adenylylsulfate) 1e-07 M
Euglena gracilis: Sulfotransferases (EC 2.8.2). Source: Purification and properties of adenosine 5'-phosphosulphate sulphotransferase from Euglena (PMID 2006905).
  forward direction; activated by Mg2+; inhibited by Hg2+

Reaction: Adenylylsulfate + 2 1,4-Dithiothreitol <-> AMP + Oxidized dithiothreitol + Sulfite (SABIO-RK)